Dafachronic acid biosynthesis in Caenorhabditis elegans

Class: Steroid hormone biosynthesis

Member: Cholesterol 7-desaturase, gene daf-36, UniProt Q17938, EC 1.14.19.21
  cholesterol + NADPH + O2 + H(+) => 7-dehydrocholesterol + NADP(+) + 2 H2O [RHEA:45024] PMID:16563875, PMID:21632547, PMID:21749634
  cholesterol + NADH + O2 + H(+) => 7-dehydrocholesterol + NAD(+) + 2 H2O [RHEA:51644] PMID:16563875, PMID:21632547, PMID:21749634
  Cofactors: [2Fe-2S] cluster
  Location: Membrane; Single-pass membrane protein
  Function: Catalyzes the production of 7-dehydrocholesterol (7-DHC or cholesta-5,7-dien-3beta-ol) by inserting a double bond (desaturating) at the C7-C8 single bond of cholesterol. This reaction is the first step in the synthesis of the steroid hormone Delta(7)-dafachronic acid (one of the principal steroid hormones in nematodes). Dafachronic acids bind directly to the nuclear hormone receptor (NHR) daf-12, suppressing dauer formation and inducing reproductive growth.
  Evidence for the pathway: experimental (PMID:16563875, PMID:21749634, PMID:21632547)
Member: 3-ketosteroid oxygenase, gene daf-9, UniProt H2KYS3, EC 1.14.14.-
  5alpha-cholest-7-en-3-one + 3 reduced [NADPH--hemoprotein reductase] + 3 O2 => (25S)-Delta7-dafachronate + 3 oxidized [NADPH--hemoprotein reductase] + 4 H2O + 4 H(+) [RHEA:66620] PMID:16529801, PMID:22505847
  cholest-4-en-3-one + 3 reduced [NADPH--hemoprotein reductase] + 3 O2 => (25S)-3-oxocholest-4-en-26-oate + 3 oxidized [NADPH--hemoprotein reductase] + 4 H2O + 4 H(+) [RHEA:66624] PMID:16529801, PMID:22505847
  Location: Membrane; Multi-pass membrane protein
  Evidence for the pathway: experimental (PMID:16529801, PMID:22505847)
Member: 3beta-hydroxysteroid dehydrogenase dhs-16, gene dhs-16, UniProt O16881, EC 1.1.1.-
  lathosterol + NAD(+) => 5alpha-cholest-7-en-3-one + NADH + H(+) [RHEA:35463] PMID:22505847
  Location: Membrane; Multi-pass membrane protein
  Function: 3beta-hydroxysteroid dehydrogenase that converts 3beta-hydroxysteroids to 3-ketosteroids, an essential step in the production of dafachronic acids from cholesterol. Catalyzes the dehydrogenation of lathosterol (5alpha-cholest-7-en-3beta-ol) to lathosterone (5alpha-cholest-7-en-3-one), a step required for maximal biosynthesis of Delta(7)-dafachronic acid (PubMed:22505847). Dafachronic acids act as ligands and bind directly to the nuclear hormone receptor (NHR) daf-12, suppressing dauer formation and inducing reproductive growth, they can also regulate C.elegans lifespan (PubMed:22505847, PubMed:22505849).
  Evidence for the pathway: experimental (PMID:22505847)
Member: 3beta-hydroxysteroid dehydrogenase/Delta(5)-Delta(4) isomerase 1, gene hsd-1, UniProt Q9XWF0, EC 1.1.1.145, 5.3.3.1
  a 3beta-hydroxy-Delta(5)-steroid + NAD(+) => a 3-oxo-Delta(5)-steroid + NADH + H(+) [RHEA:24076] PMID:18495818
  cholesterol + NAD(+) => cholest-5-en-3-one + NADH + H(+) [RHEA:35459] PMID:18495818
  a 3-oxo-Delta(5)-steroid => a 3-oxo-Delta(4)-steroid [RHEA:14709] PMID:18495818
  cholest-5-en-3-one => cholest-4-en-3-one [RHEA:32187] PMID:18495818
  Location: Membrane; Multi-pass membrane protein
  Function: Hydroxysteroid dehydrogenase involved in the biosynthesis of dafrachonic acids (PubMed:18495818, PubMed:20178781, PubMed:24411940). Catalyzes the dehydrogenation of cholesterol or its derivatives and the isomerization of the double carbon bond on the sterol ring. Modifies sterols into a Delta(4)-3-keto-sterols such as cholest-4-en-3-one, precursor of Delta(4)-dafachronic acid (PubMed:18495818). Contributes to the production of Delta(7)-dafachronic acid in the XXX cells (PubMed:24411940). Dafachronic acids act as ligands and bind directly to the nuclear hormone receptor (NHR) daf-12 suppressing dauer formation and inducing reproductive growth (PubMed:18495818, PubMed:24411940). Acts in parallel to AKT-1 to promote reproductive development via DAF-16/FoxO and DAF-12 (PubMed:20178781).
  Evidence for the pathway: experimental (PMID:18495818, PMID:20178781, PMID:24411940)
Member: Sterol 4-C-methyltransferase strm-1, gene strm-1, UniProt Q9TYP1, EC 2.1.1.-
  5alpha-cholest-7-en-3-one + S-adenosyl-L-methionine => 4alpha-methyl-5alpha-cholest-7-en-3-one + S-adenosyl-L-homocysteine + H(+) [RHEA:35483] PMID:19531354
  Evidence for the pathway: experimental (PMID:19531354, PMID:24411940)
